Cytosolic DNA-sensing pathway
Signed signalling graph, receptors to effectors. Organism: Homo sapiens.
Genes (18): CGAS, CHUK, IKBKB, IKBKE, IKBKG, IRF3, IRF7, MAVS, NFKB1, NFKBIA, NFKBIB, RELA, RIGI, RIPK1, RIPK3, STING1, TBK1, ZBP1

ZBP1 RIPK1 activates (+) CHUK; TBK1; IKBKE
CHUK (any of CHUK, IKBKB, IKBKG) activates (+) NFKBIA
NFKBIA (any of NFKBIA, NFKBIB) activates (+) NFKB1
NFKB1 (any of NFKB1, RELA) activates (+) Apoptosis / Host-virus interaction
ZBP1 IRF3 activates (+) TBK1; IKBKE
ZBP1 IRF7 activates (+) TBK1; IKBKE
ZBP1 RIPK3 activates (+) TBK1; IKBKE
DDX58 activates (+) MAVS TMEM173
MB21D1 activates (+) C20640
C20640 activates (+) MAVS TMEM173
MAVS TMEM173 activates (+) NFKB1; TBK1; IKBKE
IKBKE activates (+) DNA damage
TBK1 activates (+) Host-virus interaction